N-acetyl-S-phenyl-L-cysteine (Homo sapiens): relations recorded in Comparative Toxicogenomics Database

N-acetyl-S-phenyl-L-cysteine is produced from benzene.